Pathway figure: A schematic overview of the cell-clearing systems, with a focus on the interplay between autophagy and proteasome
Paper: Cell Clearing Systems Bridging Neuro-Immunity and Synaptic Plasticity. Fiona Limanaqi, et al. Int J Mol Sci. 2019 May;20(9):2197. PMC6538995, Figure 1
Text mining of the figure suggests these Homo sapiens genes: RAB24, PIK3C3, MAP1LC3A

Caption: A schematic overview of the cell-clearing systems, with a focus on the interplay between autophagy and proteasome. The cartoon offers a rough schematization of the autophagy pathway, starting from the phagophore biogenesis staining for LC3 and Beclin1, which engulfs cytoplasmic portions containing insoluble aggregates, ubiquitinated substrates, and damaged organelles. The phagophore membrane seals to from the autophagosome, which then fuses with the late endosomes to generate the amphisome. This latter fuses with lysosomes to generate the autophagosome (staining for LC3, Beclin1, Rab24, VPS34, and p62) where cargo degradation occurs. At the same time, ubiquitinated substrates can be degraded by the 26S ubiquitin proteasome (UPS), which is formed by the regulatory subunits 19s and the catalytic subunits 20s. Signals such as p62 contribute to sort ubiquitinated proteins for either UPS or autophagy degradation. At the same time, p62 may serve as a signal to promote the merging of UPS and autophagy into a single organelle, “autophagoproteasome”, where potentiated cell-clearance may take place. Alternatively, the autophagy-dependent degradation of inactive UPS subunits may occur within this compartment, a phenomenon that is named “proteophagy”. Dotted arrows indicate the formation of insoluble aggregates from misfolded proteins and their ubiquitination (red), the shuttling of substrates to the phagophore (blue), and the fusion of endosomes and lysosomes with autophagy vacuoles (blue). Solid blue arrows indicate the progression of the autophagy machinery, the shuttling of ubiquitinated substrates to the UPS, and the shuttling of the UPS within autophagosomes.
